Candidate Homo sapiens genes, from OCR of the figure and alias matching: PPIG, CYP17A1, CYP19A1, CYP20A1, CYP21A2, CYP24A1, CYP39A1, TBXAS1, CYP46A1, CYP51A1, CYP1A1, CYP1A2, CYP1B1, CYP11A1, CYP11B1, CYP11B2, CYP2A13, CYP2A6, CYP2A7, CYP2B6, CYP2C18, CYP2C19, CYP2C8, CYP2C9, CYP2D6, CYP2D7, CYP2E1, CYP2F1, CYP2J2, CYP2R1, CYP2S1, CYP2U1, CYP2W1, CYP26A1, CYP26B1, CYP26C1, CYP27A1, CYP27B1, CYP27C1, CYP3A4, CYP3A43, CYP3A5, CYP3A7, CYP4A11, CYP4A22, CYP4B1, CYP4F11, CYP4F12, CYP4F2, CYP4F22, CYP4F3, CYP4F8, CYP4V2, CYP4X1, CYP4Z1, CYP7A1, CYP7B1, CYP8B1, PTGIS, NOX4, GDNF, PLAU, ZNF10, ZNF182, ZNF22, ZNF23, ZNF26, COL9A1, COL9A2, COL9A3, COMP, SCN8A, CCNC, CDK8, CDK19, MED1, MED29, MED27, MED4, MED24, MED6, MED7, MED8, MED9, MED10, MED11, MED12, MED12L, MED13, MED13L, MED14, MED15, MED16, MED17, MED18, MED19, MED20, MED21, MED22, MED23, MED25, MED26, MED28, MED30, MED31

Caption: DA biosynthetic pathway in the three tissues of A. pendulum. The heat map shows the flowers (AF), leaves (AL), and stems (AS) from left to right. The color grid represents the candidate enzyme genes (p < 0.05, gene* represents DEGs) expression level according to the color scale. The color circle represents the relative content levels of typical DAs in the biosynthetic pathways. IPP, isoprenoid; GGPP, geranylgeranyl pyrophosphate; GGPPS, geranylgeranyl pyrophosphate synthase, CPS, ent-copalyl diphosphate synthase; KS, ent-kaurene synthase; KOX, ent-Kaurene oxidase; AS, ent-atisane synthase; AO, ent-atisane oxidases; ATF, L-serine aminotransferases; CYPs, Cytochrome P450 monooxygenase; and OMT, O-methyltransferase
Paper: Integrated metabolite profiling and transcriptome analysis identify candidate genes involved in diterpenoid alkaloid biosynthesis in Aconitum pendulum
. Ting Wang, et al. Front Plant Sci. 2025;16(NA). PMC11973281, F4
Pathway figure: DA biosynthetic pathway in the three tissues of A
